Complex: Calcineurin (subunit CnA)-Cacng8-Tuba1a complex
Organism: Rattus norvegicus
Source: CORUM 5.0

Subunits:
- Cacng8
- Ppp3ca
- Tuba1a